An enzyme

Reaction
* succinyl-CoA + enzyme N6-(dihydrolipoyl)lysine = CoA + enzyme N6-(S-succinyldihydrolipoyl)lysine

Reactions in KEGG
* Glutaryl-CoA + Enzyme N6-(dihydrolipoyl)lysine <=> CoA + [this enzyme] S-glutaryldihydrolipoyllysine (R02571)
* Succinyl-CoA + Enzyme N6-(dihydrolipoyl)lysine <=> CoA + [this enzyme] S-succinyldihydrolipoyllysine (R02570)

Substrates
* succinyl-CoA; enzyme N6-(dihydrolipoyl)lysine

Products
* CoA; enzyme N6-(S-succinyldihydrolipoyl)lysine

Pathways
* Citrate cycle (TCA cycle) (map00020)
* Lysine degradation (map00310)
* Tryptophan metabolism (map00380)
* Lipoic acid metabolism (map00785)
* Metabolic pathways (map01100)
* Biosynthesis of secondary metabolites (map01110)
* Microbial metabolism in diverse environments (map01120)

The enzyme described above: dihydrolipoyllysine-residue succinyltransferase
EC 2.3.1.61
Class: Transferases > Acyltransferases > Transferring groups other than aminoacyl groups
Systematic name: succinyl-CoA:enzyme-N6-(dihydrolipoyl)lysine S-succinyltransferase
Also called: dihydrolipoamide S-succinyltransferase; dihydrolipoamide succinyltransferase; dihydrolipoic transsuccinylase; dihydrolipolyl transsuccinylase; dihydrolipoyl transsuccinylase; lipoate succinyltransferase (Escherichia coli); lipoic transsuccinylase; lipoyl transsuccinylase; succinyl-CoA:dihydrolipoamide S-succinyltransferase; succinyl-CoA:dihydrolipoate S-succinyltransferase; enzyme-dihydrolipoyllysine:succinyl-CoA S-succinyltransferase

Comment
* A multimer (24-mer) of this enzyme forms the core of the multienzyme complex, and binds tightly both EC 1.2.4.2, oxoglutarate dehydrogenase (succinyl-transferring) and EC 1.8.1.4, dihydrolipoyl dehydrogenase. The lipoyl group of this enzyme is reductively succinylated by EC 1.2.4.2, and the only observed direction catalysed by EC 2.3.1.61 is that where this succinyl group is passed to coenzyme A.

Orthologs
* multifunctional 2-oxoglutarate metabolism enzyme (kgd, K01616)
* 2-oxoglutarate dehydrogenase E2 component (dihydrolipoamide succinyltransferase) (DLST, sucB, K00658): human DLST; budding yeast KGD2; Arabidopsis AT4G26910, AT5G55070; E. coli sucB

History
* EC 2.3.1.61 created 1978, modified 2003

References
* Derosier DJ et al. Crystallization and preliminary structural analysis of dihydrolipoyl transsuccinylase, the core of the 2-oxoglutarate dehydrogenase complex. Proc Natl Acad Sci U S A 68:1135-7 (1971) PMID:4942179
* Reed LJ and Cox DJ. Multienzyme complexes. In: Boyer PD (ed). The Enzymes. 3rd ed. Vol. 1. New York: Academic Press; 1970. p. 213-240.
* Knapp JE et al. Crystal structure of the truncated cubic core component of the Escherichia coli 2-oxoglutarate dehydrogenase multienzyme complex. J Mol Biol 280:655-68 (1998) PMID:9677295
* Perham RN. Swinging arms and swinging domains in multifunctional enzymes: catalytic machines for multistep reactions. Annu Rev Biochem 69:961-1004 (2000) PMID:10966480
